TRNA-queuosine biosynthesis in Phenylobacterium zucineum (strain HLK1)

Class: tRNA modification

Member: S-adenosylmethionine:tRNA ribosyltransferase-isomerase, gene queA (PHZ_c1403), UniProt B4R9Q3, EC 2.4.99.17
  7-aminomethyl-7-carbaguanosine(34) in tRNA + S-adenosyl-L-methionine = epoxyqueuosine(34) in tRNA + adenine + L-methionine + 2 H(+) [RHEA:32155]
  Location: Cytoplasm
  Evidence for the pathway: by sequence model
